fructan degradation locus of Streptococcus pneumoniae (PUL0277)
============================================================

Experimentally studied polysaccharide utilization locus (dbCAN-PUL).
Substrate: fructan
Direction: degradation
Organism: Streptococcus pneumoniae
Genome: AE005672.3, 1624067-1629762
Loci: SP_1721-SP_1725
Evidence: gene deletion mutant and growth assay, qRT-PCR
PMID: 23264576
CAZyme families: GH32
Paper: The ABC transporter encoded at the pneumococcal fructooligosaccharide utilization locus determines the ability to utilize long- and short-chain fructooligosaccharides. 23264576, J Bacteriol. 2013 Mar;195(5):1031-41. doi: 10.1128/JB.01560-12. Epub 2012 Dec 21.

Streptococcus pneumoniae is an important human pathogen that requires carbohydrates for growth. The significance of carbohydrate acquisition is highlighted by the genome encoding more than 27 predicted carbohydrate transporters. It has long been known that about 60% of pneumococci could utilize the fructooligosaccharide inulin as a carbohydrate source, but the mechanism of utilization was unknown. Here we demonstrate that a predicted sucrose utilization locus is actually a fructooligosaccharide utilization locus and imparts the ability of pneumococci to utilize inulin. Genes in strain TIGR4 predicted to encode an ABC transporter (SP_1796-8) and a beta-fructosidase (SP_1795) are required for utilization of several fructooligosaccharides longer than kestose, which consists of two beta(2-1)-linked fructose molecules with a terminal alpha(1-2)-linked glucose molecule. Similar to other characterized pneumococcal carbohydrate utilization transporter family 1 transporters, growth is dependent on the gene encoding the ATPase MsmK. While the majority of pneumococcal strains encode SP_1796-8 at this genomic location, 19% encode an alternative transporter. Although strains encoding either transporter can utilize short-chain fructooligosaccharides for growth, only strains encoding SP_1796-8 can utilize inulin. Exchange of genes encoding the SP_1796-8 transporter for those encoding the alternative transporter resulted in a TIGR4 strain that could utilize short-chain fructooligosaccharide but not inulin. These data demonstrate that the transporter encoded at this locus determines the ability of the bacteria to utilize long-chain fructooligosaccharides and explains the variation in inulin utilization between pneumococcal strains.

Genes in order:

SP_1721 (scrK), 1-888 (-): fructokinase
SP_1722, 1037-2920 (-): transporter, TC 4.A.1.2.12
SP_1723, 3046-3243 (-): hypothetical protein
SP_1724 (scrB), 3296-4750 (+): CAZyme, GH32
SP_1725 (scrR), 4731-5696 (+): transcription factor, LacI,DBD-SUPERFAMILY + 0036955